Reaction: O2 + 4-Cresol <-> H2O + 4-Methylcatechol (SABIO-RK)

Pholiota nameko: monophenol monooxygenase (EC 1.14.18.1), tyr1 (A7BHQ9). Source: Purification, characterization, and molecular cloning of tyrosinase from Pholiota nameko (PMID 17617709).
  - O2 + 4-Cresol => H2O + 4-Methylcatechol; tissue fruit body; rate law Michaelis-Menten; 25 °C; Km(4-Cresol) 3.06e-05 M, kcat/Km(4-Cresol) 3.5e+06 M^-1 s^-1, kcat 107 s^-1